Relations of Homo sapiens LCE2A in Comparative Toxicogenomics Database, through Pathway Commons

LCE2A is affected by 2,3,7,8-tetrachlorodibenzodioxine [PMID 21835898]; Arsenic [PMID 32525701]; Lactic Acid [PMID 30851411]; Resveratrol [PMID 23557933]; aflatoxin B1 [PMID 27153756]; benzo[a]pyrene [PMID 27901495]; paracetamol [PMID 26690555].